# DNA-repair protein XRCC2
KEGG ortholog K10879
Symbol: XRCC2

[Pathways]
  Homologous recombination (map03440)

[Diseases]
  Fanconi anemia (H00238)
  Premature ovarian failure (H00627)
  Spermatogenic failure (H01282)

[Functional classification]
  KEGG Orthology (KO) > Brite Hierarchies > Protein families: genetic information processing > DNA repair and recombination proteins
  DNA repair and recombination proteins > Eukaryotic type > DSBR (double strand breaks repair) > HR (homologous recombination) > RecA family proteins

[Genes in model organisms]
  Homo sapiens (human): XRCC2
  Mus musculus (house mouse): Xrcc2
  Arabidopsis thaliana (thale cress): XRCC2
  Rattus norvegicus (rat): Xrcc2
  Danio rerio (zebrafish): xrcc2

[References]
  Masson JY et al. Identification and purification of two distinct complexes containing the five RAD51 paralogs. Genes Dev 15:3296-307 (2001) doi:10.1101/gad.947001
